Organism: Homo sapiens

Regulation collected from pathway and interaction resources:
AR (Androgen receptor) regulates transcription of [this gene product] [HTRIdb; PMID 20610535]

Intercellular roles and location: intracellular, transmembrane, transmembrane predicted

Target: PIGX
Identifier: Q8TBF5
Protein name: GPI alpha-1,4-mannosyltransferase I, stabilizing subunit